OR52N2 (Homo sapiens): relations recorded in Comparative Toxicogenomics Database

OR52N2 is affected by amiodarone [PMID 19774075]; atrazine [PMID 22378314]; cadmium atom [PMID 35301059].